Glycogen biosynthesis in Bacillus cereus (strain ATCC 14579 / DSM 31 / CCUG 7414 / JCM 2152 / NBRC 15305 / NCIMB 9373 / NCTC 2599 / NRRL B-3711)

Class: Glycan biosynthesis

Member: Glycogen synthase, gene glgA (BC_4864), UniProt Q816G8, EC 2.4.1.21
  [(1->4)-alpha-D-glucosyl](n) + ADP-alpha-D-glucose = [(1->4)-alpha-D-glucosyl](n+1) + ADP + H(+) [RHEA:18189]
  Evidence for the pathway: by sequence model
Member: 1,4-alpha-glucan branching enzyme GlgB, gene glgB (BC_4867), UniProt Q816G6, EC 2.4.1.18
  Transfers a segment of a (1->4)-alpha-D-glucan chain to a primary hydroxy group in a similar glucan chain.
  Function: Catalyzes the formation of the alpha-1,6-glucosidic linkages in glycogen by scission of a 1,4-alpha-linked oligosaccharide from growing alpha-1,4-glucan chains and the subsequent attachment of the oligosaccharide to the alpha-1,6 position.
  Evidence for the pathway: by sequence model
Member: Glucose-1-phosphate adenylyltransferase, gene glgC (BC_4866), UniProt Q816G7, EC 2.7.7.27
  alpha-D-glucose 1-phosphate + ATP + H(+) = ADP-alpha-D-glucose + diphosphate [RHEA:12120]
  Function: Involved in the biosynthesis of ADP-glucose, a building block required for the elongation reactions to produce glycogen. Catalyzes the reaction between ATP and alpha-D-glucose 1-phosphate (G1P) to produce pyrophosphate and ADP-Glc.
  Evidence for the pathway: by sequence model
